AT2G01600, putative clathrin assembly protein (Arabidopsis thaliana)

Lipid-related gene in the LIPID MAPS Proteome Database (LMP011181). Gene ID 814689. UniProt Q8LBH2.

Synonyms: F2I9.22; F2I9_22
Alternate names: putative clathrin assembly protein
Similarity: Contains 1 ENTH (epsin N-terminal homology) domain. {ECO:0000255 PROSITE-ProRule:PRU00243}.
Subcellular Location: Membrane, clathrin-coated pit {ECO:0000250}. Golgi apparatus {ECO:0000250}. Cytoplasmic vesicle, clathrin- coated vesicle {ECO:0000250}. Note=Colocalized with clathrin in the Golgi area. {ECO:0000250}.
GO function: 1-phosphatidylinositol binding (IEA)
GO process: clathrin coat assembly (IEA); endocytosis (IEA)
GO component: clathrin coat (IEA); coated pit (IEA); cytoplasmic vesicle (IEA); Golgi apparatus (IEA); membrane (IDA); plasma membrane (IDA)
Domains: AP180 N-terminal homology (ANTH) domain; ENTH_VHS; Epsin-like_N; Phosphoinositide-binding clathrin adaptor, domain 2